# interphotoreceptor matrix proteoglycan 1
KEGG ortholog K19016
Symbol: IMPG1, SPACR

[Diseases]
Retinitis pigmentosa (H00527)
Vitelliform macular dystrophy (H00814)

[Functional classification]
KEGG Orthology (KO) > Brite Hierarchies > Protein families: signaling and cellular processes > Glycosaminoglycan binding proteins
Glycosaminoglycan binding proteins > Hyaluronan > Extracellular matrix or blood plasma proteins

[Genes in model organisms]
Homo sapiens (human): IMPG1
Mus musculus (house mouse): Impg1
Rattus norvegicus (rat): Impg1
Danio rerio (zebrafish): impg1b

[References]
Hollyfield JG et al. Interphotoreceptor matrix in the fovea and peripheral retina of the primate Macaca mulatta: distribution and glycoforms of SPACR and SPACRCAN. Exp Eye Res 72:49-61 (2001) doi:10.1006/exer.2000.0922
Kuehn MH and Hageman GS. Expression and characterization of the IPM 150 gene (IMPG1) product, a novel human photoreceptor cell-associated chondroitin-sulfate proteoglycan. Matrix Biol 18:509-18 (1999) doi:10.1016/S0945-053X(99)00043-8
